Regulon: PhnF regulon
Species: Pseudomonas syringae pv. tomato str. DC3000
Database: RegPrecise 3
Biological process: Phosphonate utilization
Regulator family: GntR/Others
Regulator locus tag: PSPTO2558
Regulog: PhnF - Pseudomonadaceae
Regulator type: Transcription factor
Regulation mode: repressor
Size: 10 genes in 1 operons
Method: comparative genomics reconstruction; positions are relative to the first gene's start codon

Regulated operons:
Operon phnF-phnG-phnH-phnI-phnJ-phnK-phnL-pnhM-phnN-phnP
  Site: TTGTCTAGACAA at 6 (score 5.2)
  phnF (PSPTO2558): Transcriptional regulator for phosphonates utilization, GntR family
  phnG (PSPTO2559): Methylphosphonate degradation complex, carbon-phosphorus lyase subunit PhnG
  phnH (PSPTO2560): Methylphosphonate degradation complex, carbon-phosphorus lyase subunit PhnH
  phnI (PSPTO2561): Methylphosphonate degradation complex, carbon-phosphorus lyase subunit PhnI
  phnJ (PSPTO2562): Methylphosphonate degradation complex, carbon-phosphorus lyase subunit PhnJ
  phnK (PSPTO2563): Methylphosphonate degradation complex, carbon-phosphorus lyase subunit PhnK
  phnL (PSPTO2564): Methylphosphonate degradation complex, carbon-phosphorus lyase subunit PhnL
  pnhM (PSPTO2565): Alpha-D-ribose-1-methylphosphonate-5-triphosphate hydrolase
  phnN (PSPTO2566): Ribose 1,5-bisphosphokinase activity (phosphoribosyl diphosphate forming)
  phnP (PSPTO2567): Phosphoribosyl 1,2-cyclic phosphodiesterase (EC 3.1.4.-)
